MNXR96774: Cardiolipin hydrolase (periplasm, n-C12:0)

Reaction: dilauroyl phosphatidylglycerol + 1,2-didodecanoyl-sn-glycerol 3-phosphate = H(+) + Cardiolipin (tetradodecanoyl, n-C12:0) + H2O
Mass and charge balanced.

The same reaction in each source database:
- BiGG CLPNH120pp (Cardiolipin hydrolase (periplasm, n-C12:0)): H+ + 1,2-didodecanoyl-sn-glycerol 3-phosphate + Phosphatidylglycerol (didodecanoyl, n-C12:0) = Cardiolipin (tetradodecanoyl, n-C12:0) + H2O H2O
